Pathway: peptidoglycan biosynthesis
Organism: Salmonella typhi

Class: Cell wall biogenesis

Member: Alanine racemase, biosynthetic, gene alr (STY4443), UniProt P0A1A4, EC 5.1.1.1
  L-alanine = D-alanine [RHEA:20249]
  Cofactors: pyridoxal 5'-phosphate
Member: D-alanine--D-alanine ligase A, gene ddlA (STY0412), UniProt P0A1F1, EC 6.3.2.4
  2 D-alanine + ATP = D-alanyl-D-alanine + ADP + phosphate + H(+) [RHEA:11224]
  Cofactors: Mg(2+), Mn(2+)
  Location: Cytoplasm
Member: D-alanine--D-alanine ligase B, gene ddlB (STY0150), UniProt Q8Z9G7, EC 6.3.2.4
  2 D-alanine + ATP = D-alanyl-D-alanine + ADP + phosphate + H(+) [RHEA:11224]
  Cofactors: Mg(2+), Mn(2+)
  Location: Cytoplasm
  Function: Cell wall formation.
Member: Phospho-N-acetylmuramoyl-pentapeptide-transferase, gene mraY (STY0145), UniProt Q8Z9H1, EC 2.7.8.13
  UDP-N-acetyl-alpha-D-muramoyl-L-alanyl-gamma-D-glutamyl-meso-2,6-diaminopimeloyl-D-alanyl-D-alanine + di-trans,octa-cis-undecaprenyl phosphate = di-trans,octa-cis-undecaprenyl diphospho-N-acetyl-alpha-D-muramoyl-L-alanyl-D-glutamyl-meso-2,6-diaminopimeloyl-D-alanyl-D-alanine + UMP [RHEA:28386]
  Cofactors: Mg(2+)
  Location: Cell inner membrane; Multi-pass membrane protein
  Function: Catalyzes the initial step of the lipid cycle reactions in the biosynthesis of the cell wall peptidoglycan: transfers peptidoglycan precursor phospho-MurNAc-pentapeptide from UDP-MurNAc-pentapeptide onto the lipid carrier undecaprenyl phosphate, yielding undecaprenyl-pyrophosphoryl-MurNAc-pentapeptide, known as lipid I.
  Evidence for the pathway: by sequence model
Member: Biosynthetic peptidoglycan transglycosylase, gene mtgA (STY3505), UniProt Q8Z3G0, EC 2.4.99.28
  [GlcNAc-(1->4)-Mur2Ac(oyl-L-Ala-gamma-D-Glu-L-Lys-D-Ala-D-Ala)](n)-di-trans,octa-cis-undecaprenyl diphosphate + beta-D-GlcNAc-(1->4)-Mur2Ac(oyl-L-Ala-gamma-D-Glu-L-Lys-D-Ala-D-Ala)-di-trans,octa-cis-undecaprenyl diphosphate = [GlcNAc-(1->4)-Mur2Ac(oyl-L-Ala-gamma-D-Glu-L-Lys-D-Ala-D-Ala)](n+1)-di-trans,octa-cis-undecaprenyl diphosphate + di-trans,octa-cis-undecaprenyl diphosphate + H(+) [RHEA:23708]
  Location: Cell inner membrane; Single-pass membrane protein
  Function: Peptidoglycan polymerase that catalyzes glycan chain elongation from lipid-linked precursors.
  Evidence for the pathway: by sequence model
Member: UDP-N-acetylglucosamine 1-carboxyvinyltransferase, gene murA (STY3486), UniProt P65455, EC 2.5.1.7
  phosphoenolpyruvate + UDP-N-acetyl-alpha-D-glucosamine = UDP-N-acetyl-3-O-(1-carboxyvinyl)-alpha-D-glucosamine + phosphate [RHEA:18681]
  Location: Cytoplasm
  Function: Cell wall formation. Adds enolpyruvyl to UDP-N-acetylglucosamine.
  Evidence for the pathway: by sequence model
Member: UDP-N-acetylenolpyruvoylglucosamine reductase, gene murB (STY3742), UniProt Q8Z316, EC 1.3.1.98
  UDP-N-acetyl-alpha-D-muramate + NADP(+) = UDP-N-acetyl-3-O-(1-carboxyvinyl)-alpha-D-glucosamine + NADPH + H(+) [RHEA:12248]
  Cofactors: FAD
  Location: Cytoplasm
  Function: Cell wall formation.
  Evidence for the pathway: by sequence model
Member: UDP-N-acetylmuramate--L-alanine ligase, gene murC (STY0149), UniProt Q8Z9G8, EC 6.3.2.8
  UDP-N-acetyl-alpha-D-muramate + L-alanine + ATP = UDP-N-acetyl-alpha-D-muramoyl-L-alanine + ADP + phosphate + H(+) [RHEA:23372]
  Location: Cytoplasm
  Function: Cell wall formation.
  Evidence for the pathway: by sequence model
Member: UDP-N-acetylmuramoylalanine--D-glutamate ligase, gene murD (STY0146), UniProt Q8Z9H0, EC 6.3.2.9
  UDP-N-acetyl-alpha-D-muramoyl-L-alanine + D-glutamate + ATP = UDP-N-acetyl-alpha-D-muramoyl-L-alanyl-D-glutamate + ADP + phosphate + H(+) [RHEA:16429]
  Location: Cytoplasm
  Evidence for the pathway: by sequence model
Member: UDP-N-acetylmuramoyl-L-alanyl-D-glutamate--2,6-diaminopimelate ligase, gene murE (STY0143), UniProt Q8Z9H3, EC 6.3.2.13
  UDP-N-acetyl-alpha-D-muramoyl-L-alanyl-D-glutamate + meso-2,6-diaminopimelate + ATP = UDP-N-acetyl-alpha-D-muramoyl-L-alanyl-gamma-D-glutamyl-meso-2,6-diaminopimelate + ADP + phosphate + H(+) [RHEA:23676]
  Cofactors: Mg(2+)
  Location: Cytoplasm
  Function: Catalyzes the addition of meso-diaminopimelic acid to the nucleotide precursor UDP-N-acetylmuramoyl-L-alanyl-D-glutamate (UMAG) in the biosynthesis of bacterial cell-wall peptidoglycan.
  Evidence for the pathway: by sequence model
Member: UDP-N-acetylglucosamine--N-acetylmuramyl-(pentapeptide) pyrophosphoryl-undecaprenol N-acetylglucosamine transferase, gene murG (STY0148), UniProt Q8Z9G9, EC 2.4.1.227
  di-trans,octa-cis-undecaprenyl diphospho-N-acetyl-alpha-D-muramoyl-L-alanyl-D-glutamyl-meso-2,6-diaminopimeloyl-D-alanyl-D-alanine + UDP-N-acetyl-alpha-D-glucosamine = di-trans,octa-cis-undecaprenyl diphospho-[N-acetyl-alpha-D-glucosaminyl-(1->4)]-N-acetyl-alpha-D-muramoyl-L-alanyl-D-glutamyl-meso-2,6-diaminopimeloyl-D-alanyl-D-alanine + UDP + H(+) [RHEA:31227]
  Location: Cell inner membrane; Peripheral membrane protein; Cytoplasmic side
  Function: Cell wall formation. Catalyzes the transfer of a GlcNAc subunit on undecaprenyl-pyrophosphoryl-MurNAc-pentapeptide (lipid intermediate I) to form undecaprenyl-pyrophosphoryl-MurNAc-(pentapeptide)GlcNAc (lipid intermediate II).
  Evidence for the pathway: by sequence model
Member: Glutamate racemase, gene murI (STY3743), UniProt Q8Z315, EC 5.1.1.3
  L-glutamate = D-glutamate [RHEA:12813]
  Function: Provides the (R)-glutamate required for cell wall biosynthesis.
  Evidence for the pathway: by sequence model
